Curated chemical-gene interactions, Comparative Toxicogenomics Database (part 3 of 14)
Organism: Homo sapiens

- AHR affects the reaction [the compound results in increased expression of BCL6 protein] (PMID 25543051)
- AHR gene mutant form inhibits the reaction [Estradiol promotes the reaction [the compound promotes the reaction [ARNT protein binds to TFF1 promoter]]] (PMID 24299737)
- AHR gene mutant form inhibits the reaction [the compound promotes the reaction [ARNT protein binds to TFF1 promoter]] (PMID 24299737)
- AHR gene mutant form inhibits the reaction [the compound promotes the reaction [Estradiol promotes the reaction [ARNT protein binds to TFF1 promoter]]] (PMID 24299737)
- AHR gene mutant form inhibits the reaction [the compound promotes the reaction [Estradiol results in decreased expression of ESR1 protein]] (PMID 24299737)
- AHR gene mutant form inhibits the reaction [the compound results in increased expression of CYP1A1 mRNA] (PMID 24299737, 29584932)
- AHR gene mutant form inhibits the reaction [the compound results in increased expression of CYP1B1 mRNA] (PMID 24299737)
- AHR gene mutant form inhibits the reaction [the compound results in increased expression of UGT1A1 mRNA] (PMID 29584932)
- AHR gene mutant form promotes the reaction [[Estradiol co-treated with the compound] promotes the reaction [ESR1 protein binds to TFF1 promoter]] (PMID 24299737)
- AHR gene SNP affects the reaction [the compound results in increased expression of CYP1A1 mRNA] (PMID 25445724)
- AHR gene SNP affects the reaction [the compound results in increased expression of CYP1A1 protein] (PMID 25445724)
- AHR gene SNP affects the reaction [the compound results in increased expression of EDNRB mRNA] (PMID 25445724)
- AHR gene SNP affects the reaction [the compound results in increased expression of FAM43A mRNA] (PMID 25445724)
- AHR gene SNP affects the reaction [the compound results in increased expression of IL1B mRNA] (PMID 25445724)
- AHR gene SNP affects the reaction [the compound results in increased expression of IL24 mRNA] (PMID 25445724)
- AHR gene SNP affects the reaction [the compound results in increased expression of IL24 protein] (PMID 25445724)
- AHR gene SNP affects the reaction [the compound results in increased expression of NPTX1 mRNA] (PMID 25445724)
- AHR gene SNP affects the reaction [the compound results in increased expression of SERPINB2 protein] (PMID 25445724)
- AHR gene SNP affects the reaction [the compound results in increased expression of TIPARP mRNA] (PMID 25445724)
- AHR gene SNP affects the susceptibility to the compound (PMID 20702590, 25445724)
- AHR mRNA affects the susceptibility to the compound (PMID 19447902)
- AHR mutant form inhibits the reaction [[IL1B protein co-treated with the compound] results in increased expression of IL6 mRNA] (PMID 20511231)
- AHR mutant form inhibits the reaction [the compound affects the expression of CXCL8 mRNA] (PMID 21640702)
- AHR mutant form inhibits the reaction [the compound promotes the reaction [sulforaphane results in increased expression of HMOX1 mRNA]] (PMID 23583297)
- AHR mutant form inhibits the reaction [the compound promotes the reaction [sulforaphane results in increased expression of NQO1 mRNA]] (PMID 23583297)
- AHR mutant form inhibits the reaction [the compound results in increased expression of CYP1A1 mRNA] (PMID 23625689)
- AHR mutant form inhibits the reaction [the compound results in increased expression of CYP1A1 protein] (PMID 24161444)
- AHR promotes the reaction [the compound results in decreased uptake of Glucose] (PMID 8738555)
- AHR promotes the reaction [the compound results in increased expression of CYP1A1 mRNA] (PMID 28285151)
- AHR promotes the reaction [the compound results in increased expression of IL1B mRNA] (PMID 28285151)
- AHR protein affects the reaction [the compound affects the expression of SMAD4 protein] (PMID 31887333)
- AHR protein affects the reaction [the compound affects the phosphorylation of SMAD2 protein] (PMID 31887333)
- AHR protein affects the reaction [the compound affects the phosphorylation of SMAD3 protein] (PMID 31887333)
- AHR protein affects the reaction [the compound inhibits the reaction [Estradiol results in increased expression of BRCA1 protein]] (PMID 20631324)
- AHR protein affects the reaction [the compound inhibits the reaction [Lipopolysaccharides results in increased expression of IL12A mRNA]] (PMID 27783115)
- AHR protein affects the reaction [the compound promotes the reaction [Lipopolysaccharides results in increased expression of IL1B mRNA]] (PMID 27783115)
- AHR protein affects the reaction [the compound results in decreased expression of CDKN1A protein] (PMID 27312872)
- AHR protein affects the reaction [the compound results in decreased expression of NPC1 protein] (PMID 19131362)
- AHR protein affects the reaction [the compound results in decreased expression of PGR mRNA] (PMID 31957441)
- AHR protein affects the reaction [the compound results in increased activity of CYP1A1 protein] (PMID 18755850, 20171976)
- AHR protein affects the reaction [the compound results in increased activity of CYP1B1 protein] (PMID 20171976)
- AHR protein affects the reaction [the compound results in increased expression of CCND1 protein] (PMID 27312872)
- AHR protein affects the reaction [the compound results in increased expression of CDK4 protein] (PMID 27312872)
- AHR protein affects the reaction [the compound results in increased expression of CSF1 mRNA] (PMID 19147701)
- AHR protein affects the reaction [the compound results in increased expression of CYP19A1 mRNA] (PMID 19147701)
- AHR protein affects the reaction [the compound results in increased expression of CYP1A1 mRNA] (PMID 19147701, 20171976, 27055685)
- AHR protein affects the reaction [the compound results in increased expression of CYP1A1 protein] (PMID 27312872)
- AHR protein affects the reaction [the compound results in increased expression of CYP1B1 mRNA] (PMID 20171976, 31621310)
- AHR protein affects the reaction [the compound results in increased expression of IL1B mRNA] (PMID 27783115)
- AHR protein affects the reaction [the compound results in increased expression of MMP2 mRNA] (PMID 19147701)
- AHR protein affects the reaction [the compound results in increased expression of PTGS2 mRNA] (PMID 19147701)
- AHR protein affects the reaction [the compound results in increased expression of SNAI2 mRNA] (PMID 26971374)
- AHR protein affects the reaction [the compound results in increased expression of SNAI2 protein] (PMID 26971374)
- AHR protein affects the reaction [the compound results in increased expression of UGT1A1 mRNA] (PMID 16399344, 31621310)
- AHR protein affects the reaction [the compound results in increased expression of VIM protein] (PMID 26971374)
- AHR protein affects the reaction [the compound results in increased phosphorylation of AKT1 protein] (PMID 27312872)
- AHR protein affects the susceptibility to the compound (PMID 19223575)
- AHR protein inhibits the reaction [[FHL2 protein co-treated with the compound] inhibits the reaction [Dihydrotestosterone results in increased activity of AR protein]] (PMID 19815066)
- AHR protein inhibits the reaction [the compound results in decreased expression of AHR mRNA] (PMID 25826687, 25826687)
- AHR protein mutant form inhibits the reaction [the compound results in increased expression of CYP1A1 mRNA] (PMID 21703235)
- AHR protein mutant form promotes the reaction [the compound results in increased expression of CYP1A1 mRNA] (PMID 21703235)
- AHR protein polymorphism affects the reaction [the compound results in increased expression of CYP1A2 mRNA] (PMID 27535091)
- AHR protein polymorphism affects the reaction [the compound results in increased expression of CYP1B1 mRNA] (PMID 27535091)
- AHR protein polymorphism affects the susceptibility to the compound (PMID 27535091)
- AHR protein promotes the reaction [the compound inhibits the reaction [Estradiol results in increased expression of TFF1 mRNA]] (PMID 22235307, 9166778)
- AHR protein promotes the reaction [the compound inhibits the reaction [mono-(2-ethylhexyl)phthalate results in increased expression of CYP1A1 mRNA]] (PMID 33027880)
- AHR protein promotes the reaction [the compound inhibits the reaction [mono-(2-ethylhexyl)phthalate results in increased expression of CYP1A1 protein]] (PMID 33027880)
- AHR protein promotes the reaction [the compound inhibits the reaction [the compound results in increased expression of CTSD mRNA]] (PMID 11165043)
- AHR protein promotes the reaction [the compound promotes the reaction [ESR1 protein binds to CCNG2 gene]] (PMID 19574409)
- AHR protein promotes the reaction [the compound promotes the reaction [ESR1 protein binds to CYP1B1 gene]] (PMID 19574409)
- AHR protein promotes the reaction [the compound promotes the reaction [ESR1 protein binds to ITPR1 gene]] (PMID 19574409)
- AHR protein promotes the reaction [the compound promotes the reaction [IL1B protein results in increased expression of IL6 mRNA]] (PMID 21104991)
- AHR protein promotes the reaction [the compound results in decreased expression of CYP2E1 mRNA] (PMID 28673560)
- AHR protein promotes the reaction [the compound results in decreased expression of G6PC1 mRNA] (PMID 31520823)
- AHR protein promotes the reaction [the compound results in decreased expression of SLC2A2 mRNA] (PMID 31520823)
- AHR protein promotes the reaction [the compound results in decreased expression of SOX4 mRNA] (PMID 22034498)
- AHR protein promotes the reaction [the compound results in decreased expression of SOX4 protein] (PMID 22034498)
- AHR protein promotes the reaction [the compound results in increased activity of CYP1A1 protein] (PMID 10478797)
- AHR protein promotes the reaction [the compound results in increased activity of TYR protein] (PMID 20973933)
- AHR protein promotes the reaction [the compound results in increased expression of and results in increased activity of CYP1A1 protein] (PMID 12761348)
- AHR protein promotes the reaction [the compound results in increased expression of CYP1A1 mRNA] (PMID 11551916, 11689007, 15037607)
- AHR protein promotes the reaction [the compound results in increased expression of CYP1B1 mRNA] (PMID 20846786)
- AHR protein promotes the reaction [the compound results in increased expression of DCT mRNA] (PMID 20973933)
- AHR protein promotes the reaction [the compound results in increased expression of IL1B mRNA] (PMID 15019843)
- AHR protein promotes the reaction [the compound results in increased expression of IL1B protein] (PMID 15019843)
- AHR protein promotes the reaction [the compound results in increased expression of IL6 mRNA] (PMID 21104991)
- AHR protein promotes the reaction [the compound results in increased expression of MIR335 mRNA] (PMID 22034498)
- AHR protein promotes the reaction [the compound results in increased expression of MMP1 mRNA] (PMID 15075337)
- AHR protein promotes the reaction [the compound results in increased expression of PTGS2 mRNA] (PMID 21104991)
- AHR protein promotes the reaction [the compound results in increased expression of TIPARP-AS1 mRNA] (PMID 29274782)
- AHR protein promotes the reaction [the compound results in increased expression of TIPARP mRNA] (PMID 29274782)
- AHR protein promotes the reaction [the compound results in increased expression of TYR mRNA] (PMID 20973933)
- AHR protein promotes the reaction [the compound results in increased expression of UGT1A6 mRNA] (PMID 12948865)
- AHR protein promotes the reaction [Tretinoin promotes the reaction [the compound results in increased expression of MMP1 mRNA]] (PMID 15075337)
- AHR protein results in increased susceptibility to the compound (PMID 10478797, 12118336, 1650214)
- AHR results in increased susceptibility to the compound (PMID 20570779)
- AHRR inhibits the reaction [the compound results in increased activity of AHR protein] (PMID 21256203)
- alpha-naphthoflavone analog inhibits the reaction [the compound results in increased activity of AHR protein] (PMID 21127131)
- [alpha-naphthoflavone binds to and results in decreased activity of AHR protein] inhibits the reaction [the compound results in increased expression of FLG mRNA] (PMID 21835898)
- alpha-naphthoflavone inhibits the reaction [AHR promotes the reaction [the compound results in decreased uptake of Glucose]] (PMID 8738555)
- alpha-naphthoflavone inhibits the reaction [[Oxygen deficiency co-treated with the compound] results in decreased stability of AHR protein] (PMID 18072750)
- alpha-naphthoflavone inhibits the reaction [the compound affects the localization of AHR protein] (PMID 18072750)
- alpha-naphthoflavone inhibits the reaction [[the compound binds to AHR protein] which results in increased activity of BRCA1 protein] (PMID 18259752)
- alpha-naphthoflavone inhibits the reaction [the compound results in decreased expression of AHR protein] (PMID 24161567)
- alpha-naphthoflavone inhibits the reaction [the compound results in increased activity of AHR protein] (PMID 21127131)
- alpha-naphthoflavone inhibits the reaction [the compound results in increased expression of AHR protein] (PMID 18072750)
- alpha-naphthoflavone inhibits the reaction [the compound results in increased localization of and results in increased activity of AHR protein] (PMID 1329656, 8390116)
- [alpha-naphthoflavone results in decreased activity of AHR protein] inhibits the reaction [the compound results in increased abundance of Reactive Oxygen Species] (PMID 17669606)
- ammonium metavanadate inhibits the reaction [the compound results in increased activity of AHR protein] (PMID 20221682)
- anethole inhibits the reaction [the compound results in increased activity of AHR protein] (PMID 29191726)
- Anisomycin promotes the reaction [the compound results in increased degradation of and results in decreased expression of AHR protein] (PMID 15385644)
- Apigenin inhibits the reaction [the compound results in increased phosphorylation of AHR protein] (PMID 20450880)
- ARNT gene mutant form inhibits the reaction [Estradiol promotes the reaction [the compound promotes the reaction [AHR protein binds to GREB1 promoter]]] (PMID 24299737)
- ARNT gene mutant form inhibits the reaction [Estradiol promotes the reaction [the compound promotes the reaction [AHR protein binds to TFF1 promoter]]] (PMID 24299737)
- ARNT gene mutant form inhibits the reaction [the compound promotes the reaction [AHR protein binds to GREB1 promoter]] (PMID 24299737)
- ARNT gene mutant form inhibits the reaction [the compound promotes the reaction [AHR protein binds to TFF1 promoter]] (PMID 24299737)
- ARNT gene mutant form inhibits the reaction [the compound promotes the reaction [Estradiol promotes the reaction [AHR protein binds to CYP1B1 promoter]]] (PMID 24299737)
- ARNT gene mutant form inhibits the reaction [the compound promotes the reaction [Estradiol promotes the reaction [AHR protein binds to GREB1 promoter]]] (PMID 24299737)
- ARNT gene mutant form inhibits the reaction [the compound promotes the reaction [Estradiol promotes the reaction [AHR protein binds to TFF1 promoter]]] (PMID 24299737)
- ARNT protein affects the reaction [the compound results in decreased expression of AHR protein] (PMID 37217010)
- ar-turmerone inhibits the reaction [the compound results in increased activity of AHR protein] (PMID 29191726)
- benzyloxycarbonyl-isoleucyl-glutamyl(O-tert-butyl)-alanyl-leucinal inhibits the reaction [the compound results in increased degradation of AHR protein] (PMID 10922479, 17445780)
- benzyloxycarbonylleucyl-leucyl-leucine aldehyde inhibits the reaction [the compound results in decreased expression of AHR protein] (PMID 20057149)
- benzyloxycarbonylleucyl-leucyl-leucine aldehyde inhibits the reaction [the compound results in increased degradation of AHR protein] (PMID 10922479, 15899923, 16891617)
- benzyloxycarbonylleucyl-leucyl-leucine aldehyde inhibits the reaction [the compound results in increased degradation of and affects the localization of AHR protein] (PMID 10497241)
- benzyloxycarbonylleucyl-leucyl-leucine aldehyde inhibits the reaction [the compound results in increased degradation of and results in decreased expression of AHR protein] (PMID 15385644)
- beta-Naphthoflavone inhibits the reaction [the compound results in increased activity of AHR protein] (PMID 21127131)
- bitertanol inhibits the reaction [the compound results in increased activity of AHR protein] (PMID 25684042)
- [butylidenephthalide co-treated with ligustilide] inhibits the reaction [the compound results in increased activity of AHR protein] (PMID 29191726)
- butylidenephthalide inhibits the reaction [the compound results in increased activity of AHR protein] (PMID 29191726)
- calpain inhibitor III inhibits the reaction [the compound results in increased degradation of AHR protein] (PMID 16891617)
- carvacrol inhibits the reaction [the compound results in increased activity of AHR protein] (PMID 29191726)
- [carvone co-treated with Limonene] inhibits the reaction [the compound results in increased activity of AHR protein] (PMID 29191726)
- carvone inhibits the reaction [the compound results in increased activity of AHR protein] (PMID 29191726)
- Chlormequat promotes the reaction [the compound results in increased activity of AHR protein] (PMID 25684042)
- [chrysin co-treated with the compound] affects the activity of AHR protein (PMID 19286049)
- chrysin inhibits the reaction [the compound binds to AHR protein] (PMID 17256720)
- chrysophanic acid inhibits the reaction [the compound results in increased activity of AHR protein] (PMID 19269596)
- Citalopram inhibits the reaction [the compound results in increased expression of AHR mRNA] (PMID 24316275)
- Cycloheximide promotes the reaction [the compound results in increased degradation of and results in decreased expression of AHR protein] (PMID 15385644)
- cypermethrin inhibits the reaction [the compound results in increased activity of AHR protein] (PMID 25684042)
- danthron inhibits the reaction [the compound results in increased activity of AHR protein] (PMID 19269596)
- Dexamethasone inhibits the reaction [the compound results in decreased expression of AHR protein] (PMID 17552871, 19356061)
- Dexamethasone inhibits the reaction [the compound results in increased expression of AHR mRNA] (PMID 19356061)
- dihydroresveratrol inhibits the reaction [the compound results in increased activity of AHR protein] (PMID 28279696)
- epigallocatechin gallate inhibits the reaction [[the compound binds to and results in increased activity of AHR protein] which results in increased expression of CYP1A1 mRNA] (PMID 11064004)
- epigallocatechin gallate inhibits the reaction [the compound results in increased localization of AHR protein] (PMID 20450880)
- epigallocatechin gallate inhibits the reaction [the compound results in increased phosphorylation of AHR protein] (PMID 20450880)
- epoxomicin inhibits the reaction [the compound results in increased degradation of AHR protein] (PMID 17445780)
- ESR1 protein inhibits the reaction [the compound promotes the reaction [AHR protein binds to CYP1B1 gene]] (PMID 19574409)
- ESR1 protein promotes the reaction [the compound promotes the reaction [AHR protein binds to GREB1 gene]] (PMID 19574409)
- [Estradiol co-treated with Resveratrol] inhibits the reaction [the compound promotes the reaction [AHR protein binds to BRCA1 promoter]] (PMID 20631324)
- [Estradiol co-treated with the compound] results in increased expression of AHR mRNA (PMID 19619570)
- Estradiol inhibits the reaction [the compound promotes the reaction [AHR protein binds to BRCA1 promoter]] (PMID 16489025, 20631324)
- Estradiol promotes the reaction [the compound promotes the reaction [AHR protein binds to CAD promoter]] (PMID 16675542)
- Estradiol promotes the reaction [the compound promotes the reaction [AHR protein binds to CYP1A1 promoter]] (PMID 16675542)
- Estradiol promotes the reaction [the compound promotes the reaction [AHR protein binds to CYP1B1 promoter]] (PMID 24299737)
- Estradiol promotes the reaction [the compound promotes the reaction [AHR protein binds to GREB1 promoter]] (PMID 24299737)
- Estradiol promotes the reaction [the compound promotes the reaction [AHR protein binds to TFF1 promoter]] (PMID 22235307, 24299737)
- estragole inhibits the reaction [the compound results in increased activity of AHR protein] (PMID 29191726)
- [Eugenol co-treated with acetyleugenol] inhibits the reaction [the compound results in increased activity of AHR protein] (PMID 29191726)
- Eugenol inhibits the reaction [the compound results in increased activity of AHR protein] (PMID 29191726)
- fluvalinate analog promotes the reaction [the compound results in increased activity of AHR protein] (PMID 25684042)
- FOXA1 protein affects the reaction [the compound promotes the reaction [AHR protein binds to CCNG2 promoter]] (PMID 22596188)
- [Genistein co-treated with the compound] affects the activity of AHR protein (PMID 19286049)
- Genistein inhibits the reaction [the compound affects the localization of AHR protein] (PMID 20057149)
- Glyburide inhibits the reaction [the compound binds to AHR protein] (PMID 10799337)
- [IL1B protein co-treated with the compound] promotes the reaction [AHR protein binds to IL6 promoter] (PMID 20511231)
- [[IL1B protein co-treated with the compound] promotes the reaction [AHR protein binds to IL6 promoter]] which results in increased expression of IL6 mRNA (PMID 20511231)
- iodosulfuron analog promotes the reaction [the compound results in increased activity of AHR protein] (PMID 25684042)
- Isoflavones analog inhibits the reaction [the compound results in increased activity of AHR protein] (PMID 22507882)
- juglone inhibits the reaction [the compound results in increased activity of AHR protein] (PMID 19269596)
- kaempferol inhibits the reaction [the compound binds to AHR protein] (PMID 17012224)
- kaempferol inhibits the reaction [the compound promotes the reaction [AHR protein binds to CYP1A1 enhancer]] (PMID 20846786)
- kaempferol inhibits the reaction [the compound promotes the reaction [AHR protein binds to CYP1A1 promoter]] (PMID 10359656, 20846786)
- kaempferol inhibits the reaction [the compound promotes the reaction [AHR protein binds to CYP1B1 enhancer]] (PMID 20846786)
- kaempferol inhibits the reaction [the compound promotes the reaction [AHR protein binds to CYP1B1 promoter]] (PMID 20846786)
- kaempferol inhibits the reaction [the compound results in increased activity of AHR protein] (PMID 14644660, 20846786)
- kaempferol inhibits the reaction [the compound results in increased phosphorylation of AHR protein] (PMID 20450880)
- KN 93 inhibits the reaction [the compound affects the localization of AHR protein] (PMID 18089838)
- lactacystin inhibits the reaction [the compound results in increased degradation of AHR protein] (PMID 17445780)
- lawsone inhibits the reaction [the compound results in increased activity of AHR protein] (PMID 19269596)
- leptomycin B inhibits the reaction [the compound results in increased degradation of AHR protein] (PMID 10497241)
- licochalcone A inhibits the reaction [the compound results in increased activity of AHR protein] (PMID 26134484)
- ligustilide inhibits the reaction [the compound results in increased activity of AHR protein] (PMID 29191726)
- Linoleic Acid inhibits the reaction [the compound promotes the reaction [AHR protein binds to CYP1A1 promoter]] (PMID 18001219)
- Linoleic Acid inhibits the reaction [the compound promotes the reaction [AHR protein binds to PTGS2 promoter]] (PMID 18001219)
- MACROD1 protein inhibits the reaction [[TIPARP protein results in increased ADP-ribosylation of and results in decreased activity of AHR protein] which results in decreased susceptibility to the compound] (PMID 25975270)
- mesosulfuron-methyl promotes the reaction [the compound results in increased activity of AHR protein] (PMID 25684042)
- Metformin inhibits the reaction [the compound affects the localization of AHR protein] (PMID 25697376)
- mono-(2-ethylhexyl)phthalate inhibits the reaction [the compound promotes the reaction [AHR protein binds to CYP1A1 promoter]] (PMID 33027880)
- N-(2-(3H-indol-3-yl)ethyl)-9-isopropyl-2-(5-methyl-3-pyridyl)purin-6-amine inhibits the reaction [the compound results in increased expression of AHR mRNA] (PMID 21493753)
- N-(2-(4-bromocinnamylamino)ethyl)-5-isoquinolinesulfonamide inhibits the reaction [the compound promotes the reaction [[AHR protein binds to RELB protein] which binds to CXCL8 promoter]] (PMID 17823304)
- naringenin inhibits the reaction [the compound results in increased phosphorylation of AHR protein] (PMID 20450880)
- NCOA1 protein promotes the reaction [the compound results in increased activity of [AHR protein binds to ARNT protein]] (PMID 12024042)
- NCOA2 protein promotes the reaction [the compound results in increased activity of [AHR protein binds to ARNT protein]] (PMID 12024042)
- NCOA3 protein promotes the reaction [the compound results in increased activity of [AHR protein binds to ARNT protein]] (PMID 12024042)
- NCX 4040 inhibits the reaction [the compound promotes the reaction [AHR protein binds to CYP1A1 enhancer]] (PMID 19542225)
- NCX 4040 inhibits the reaction [the compound results in increased activity of AHR protein] (PMID 19542225)
- NR1I2 protein inhibits the reaction [the compound results in increased expression of AHR mRNA] (PMID 28428138)
- [olivacine analog co-treated with the compound] results in increased activity of AHR protein (PMID 14709624)
- omeprazole sulfide inhibits the reaction [the compound results in increased activity of AHR protein] (PMID 16109480)
- Oxygen deficiency inhibits the reaction [the compound results in decreased expression of AHR mRNA] (PMID 33811995)
- PDE2A protein inhibits the reaction [the compound affects the localization of AHR protein] (PMID 17329248)
- pinostilbene inhibits the reaction [the compound results in increased activity of AHR protein] (PMID 28279696)
- Pregnenolone Carbonitrile promotes the reaction [NR1I2 protein inhibits the reaction [the compound results in increased expression of AHR mRNA]] (PMID 28428138)
- propiconazole inhibits the reaction [the compound results in increased activity of AHR protein] (PMID 25684042)
- prothioconazole inhibits the reaction [the compound results in increased activity of AHR protein] (PMID 25684042)
- pterostilbene inhibits the reaction [the compound results in increased activity of AHR protein] (PMID 28279696)
- puag-haad inhibits the reaction [the compound results in increased activity of AHR protein] (PMID 28279696)
- Puromycin inhibits the reaction [the compound results in increased expression of AHR protein] (PMID 25797602)
- [Quercetin co-treated with the compound] affects the activity of AHR protein (PMID 19286049)
- Quercetin inhibits the reaction [the compound results in increased activity of AHR protein] (PMID 14644660)
- Resveratrol inhibits the reaction [the compound promotes the reaction [AHR protein binds to BRCA1 promoter]] (PMID 22197621)
- Resveratrol inhibits the reaction [the compound promotes the reaction [AHR protein binds to CYP1A1 enhancer]] (PMID 19376845, 20846786)
- Resveratrol inhibits the reaction [the compound promotes the reaction [AHR protein binds to CYP1A1 promoter]] (PMID 18001219, 20846786)
- Resveratrol inhibits the reaction [the compound promotes the reaction [AHR protein binds to CYP1B1 enhancer]] (PMID 19376845, 20846786)
- Resveratrol inhibits the reaction [the compound promotes the reaction [AHR protein binds to CYP1B1 promoter]] (PMID 20846786)
- Resveratrol inhibits the reaction [the compound promotes the reaction [AHR protein binds to PTGS2 promoter]] (PMID 18001219, 19056653)
- Resveratrol inhibits the reaction [the compound results in increased activity of AHR protein] (PMID 15142886, 20846786, 23419638)
- Resveratrol inhibits the reaction [the compound results in increased activity of and results in increased localization of AHR protein] (PMID 9865727)
- rhein inhibits the reaction [the compound results in increased activity of AHR protein] (PMID 19269596)
- salicylamide inhibits the reaction [the compound binds to and results in increased activity of AHR protein] (PMID 14729655)
- SL 327 promotes the reaction [the compound affects the localization of AHR protein] (PMID 15572374)
- sodium molybdate(VI) promotes the reaction [the compound binds to AHR protein] (PMID 3040233)
- S-sulindac inhibits the reaction [the compound results in increased activity of AHR protein] (PMID 19276279)
- terbutylazine promotes the reaction [the compound results in increased activity of AHR protein] (PMID 25684042)
- the compound affects the localization of and results in decreased expression of AHR protein (PMID 9744540)
- the compound affects the localization of and results in increased activity of AHR protein (PMID 17183067, 38526216)
- the compound affects the localization of and results in increased degradation of AHR protein (PMID 10497241)
- [the compound binds to AHR protein] which binds to TFF1 3' UTR (PMID 9166778)
- [[the compound binds to AHR protein] which binds to TFF1 3' UTR] which results in decreased expression of TFF1 mRNA (PMID 9166778)
- the compound binds to and affects the localization of AHR protein (PMID 18755850)
- the compound binds to and results in increased activity of AHR protein (PMID 10478797, 11064004, 11099636)
- the compound binds to and results in increased activity of [AHR protein binds to ARNT protein] (PMID 11165043)
- [the compound binds to and results in increased activity of [AHR protein binds to ARNT protein]] inhibits the reaction [Estradiol results in increased expression of CTSD mRNA] (PMID 11165043)

Compound: Tetrachlorodibenzodioxin (MeSH D013749)
